Relations of Homo sapiens ITPA in PathBank, through Pathway Commons
Pathway Commons derived these pairs by rule from the database's reactions. Any PMIDs belong to those reactions, and may not test the pair.

ITPA catalyses a step that follows the step catalysed by CBS; MTHFD1; MTHFD2; NME2 [PMID 7050910, 8626464, 9924799, 10727395, 11278832, 12606760 and 3 more]; PCK1.